Pathway figure: Ion transporters in brain tumors
Paper: Ion transporters in brain tumors. Damin Cong, et al. Curr Med Chem. ;22(10):1171-1181. PMC4363268, Figure 1

Caption: A schematic model illustrates that temozolomide (TMZ) triggers loss of K+i, Cli and apoptotic volume decrease (AVD), and leads to apoptotic cell death in glioblastoma cancer cells. In response to TMZ, the novel Cl−/volume-sensitive regulatory kinases WNK-mediated signaling transduction pathway is stimulated and activates NKCC-1 protein by phosphorylation. Activation of NKCC-1 accumulates intracellular Na+, K+, and Cl− and obligated water molecules (regulatory volume increase, RVI) to counteract ionic dysregulation and AVD and promote cell survival of the TMZ-treated cells. In contrast, inhibition of NKCC-1 activity with bumetanide facilitates loss of intracellular K+, Cl− and AVD, thus sensitizes glioma cells to the TMZ-mediated apoptosis (adopted from Algharabil, et al []).
